The Monovalent Cation:Proton Antiporter-1 (CPA1) Family (TC 2.A.36) (part 1 of 2)

Transporter Classification Database family. Class 2: Electrochemical Potential-driven Transporters; subclass 2.A: Porters (uniporters, symporters, antiporters). Superfamily: CPA Superfamily. 65 transport systems.

2.A.36.1.1  Na+:H+ antiporter 1 (Nhe-1) (Regulated by Daxx (O35613)). An integral membrane protein that regulates intracellular pH and has a large N-terminal membrane domain of 12 transmembrane segments and an intracellular C-terminal regulatory domain (Reddy et al., 2008). The dimer catalyzes antiport with 2Na+/2H+ stoichiometry (Fuster et al., 2008). Nedd4-1 and β-arrestin-1 are key regulators of Na+/H+ exchanger 1 ubiquitylation, endocytosis and function (Simonin and Fuster et al., 2010). Important in heart disease and cancer. Structural studies have been performed using NMR (Lee et al., 2011). Analyses of heart disease and the involvement of cell regulatory systems have been proposed (Li et al. 2023).
  Example: Nhe-1 of Rattus norvegicus [Animals]
  Substrates: sodium(1+), hydron
  Protein: Slc9a1 (P26431) - Sodium/hydrogen exchanger 1 - Rattus norvegicus (Rat) - 13 TMS - Membrane / Multi-pass membrane protein
  PMIDs: 1577762, 9688597, 16396499, 18321853
  Pfam: PF00999

2.A.36.1.2  Na+:H+ antiporter 3 (NHE-3 or NHE3). Regulated by Na+/H+ exchange regulatory cofactors (NHERF; O14745; TC #8.A.24.1.1) (Seidler et al., 2009). Cyclic AMP-mediated endocytosis of intestinal epithelial NHE3 requires binding to synaptotagmin 1 (Musch et al., 2010). Decreased activity is responsible for congenital Na+ diarrhea in the human brush boarder (Janecke et al. 2015). Reduced functional expression of NHE3, and DRA contribute to Cl- and Na+ stool loss in microvillus inclusion disease (MVID) diarrhea (Kravtsov et al. 2016).
  Example: Nhe-3 of Rattus norvegicus [Animals]
  Substrates: sodium(1+), hydron
  Protein: Slc9a3 (P26433) - Sodium/hydrogen exchanger 3 - Rattus norvegicus (Rat) - 13 TMS - Membrane / Multi-pass membrane protein
  PMIDs: 1577762, 9933588, 16293618
  Pfam: PF00999

2.A.36.1.3  Na+/K+:H+ antiporter, Nhe-7, present in the Golgi apparatus and endosomes. There are four isoforms, NHE6-9. They regulate the luminal pH as well as intracellular trafficking, and function in cell polarity development (Ohgaki et al., 2011). Nhe-6 (Nhe6) is associated with X-linked intellectural disability and autism when processing and trafficking is impaired (Ilie et al. 2013).
  Example: SLC9A7 of Homo sapiens [Animals]
  Substrates: sodium(1+), potassium(1+), hydron
  Protein: SLC9A7 (Q96T83) - Sodium/hydrogen exchanger 7 - Homo sapiens (Human) - 11 TMS - Golgi apparatus / Multi-pass membrane protein
  OMIM: 300368
  PMIDs: 11279194, 15772651, 15840657, 19690332
  Pfam: PF00999

2.A.36.1.4  Cl--dependent Na+:H+ antiporter (Nhe) (residues 1-375 are identical to Nhe-1 [TC #2.A.36.1.1]).AnimalsNhe of Rattus norvegicus
  Substrates: sodium(1+), hydron
  Protein: Q8R4H8 - NHE aka Chloride-dependent sodium/hydrogen exchanger - Rattus norvegicus (Rat) - 9 TMS - Cell inner membrane / Multi-pass membrane protein
  PMIDs: 11773056
  Pfam: PF00999

2.A.36.1.5  Na+/K+:H+ antiporter, NHX2, of531 aas and 12 TMSs. It is involved in salt tolerance.
  Example: NHX2 of Lycopersicon esculentum (CAC83608) [Plants]
  Substrates: sodium(1+), potassium(1+), hydron
  Protein: Q93YH1 - Na+/H+ antiporter, isoform 2 aka NHX2 - Lycopersicon esculentum (Tomato) - 12 TMS - Cell inner membrane / Multi-pass membrane protein
  Pfam: PF00999

2.A.36.1.6  Zebrafish Na+:H+ antiporter NheC (Yan et al., 2007) (most similar to TC# 2.A.36.1.2, 48% identical)AnimalsNheC of Danio rerio (A3KPJ8)
  Substrates: sodium(1+), hydron
  Protein: A3KPJ8 - NheC - Danio rerio (Zebrafish) (Brachydanio rerio) - 11 TMS - Membrane / Multi-pass membrane protein
  Pfam: PF00999

2.A.36.1.7  The basolateral intestinal Na+/H+ antiporter PBO-4 (Beg et al., 2008)Animals PBO-4 of Caenorhabditis elegans (Q21386)
  Substrates: sodium(1+), hydron
  Protein: Q21386 - PBO-4 - Caenorhabditis elegans - 13 TMS - Cell membrane / Multi-pass membrane protein
  PMIDs: 17761667, 9851916, 12021279
  Pfam: PF00999

2.A.36.1.8  Na+/H+ exchanger, Nhx-2 (Pfeiffer et al., 2008) AnimalsNhx-2 of Caenorhabditis elegans (Q09432)
  Substrates: sodium(1+), hydron
  Protein: nhx-2 (Q09432) - Na(+)/H(+) exchanger protein 2 - Caenorhabditis elegans - 13 TMS - Cytoplasm / Single-pass membrane protein
  PMIDs: 9851916
  Pfam: PF00999

2.A.36.1.9  Human Na+/H+ Exchanger, NHE-8 or SLC9A8. Functions in intracellular pH homeostasis, cell volume regulation, and electroneutral NaCl absorption in epithelia. It attenuates Ca2+ influx in the proximal tubular epithelium (Wiebe et al. 2019).
  Example: SLC9A8 of Homo sapiens [Animals]
  Substrates: sodium(1+)
  Protein: SLC9A8 (Q9Y2E8) - Sodium/hydrogen exchanger 8 - Homo sapiens (Human) - 12 TMS - Golgi apparatus membrane / Multi-pass membrane protein
  PMIDs: 10231032, 12168954, 14702039, 17974005, 11780052, 15489334, 15522866, 17081983
  Pfam: PF00999

2.A.36.1.10  Basal membrane Nhe3 AnimalsNhe3 of Aedes aegypti (Q17L17)
  Protein: Q17L17 - Nhe3 - Aedes aegypti (Yellowfever mosquito) - 12 TMS - Cytoplasmic vesicle / Multi-pass membrane protein
  PMIDs: 17510324
  Pfam: PF00999

2.A.36.1.11  The Na+:H+ Exchanger, NHE1, is developmentally regulated and necessary for cell polarity (Patel and Barber, 2005).
  Example: NHE1 of Dictyostelium discoideum (Q552S0) [Slime Molds]
  Substrates: sodium(1+), hydron
  Protein: nhe1 (Q552S0) - Sodium/hydrogen exchanger 1 - Dictyostelium discoideum (Social amoeba) - 13 TMS - Membrane / Multi-pass membrane protein
  PMIDs: 12097910, 15875012, 15851518, 18590548
  Pfam: PF00999

2.A.36.1.12  Na+:H+ antiporter, NHX1; (vacuolar/endosomal Na+ tolerance protein). Plays roles in ion homeostasis and vesicle trafficing (Mukherjee et al. 2006). The structures and functions of these NHX homologues have been reviewed (Dutta and Fliegel 2018). K+ influx/efflux regulates mitochondrial energetics while maintaining mitochondrial ionic balance and volume homeostasis (Malas et al. 2022).
  Example: NHX1 (YDR456w) of Saccharomyces cerevisiae [Yeast; plants]
  Substrates: sodium(1+), hydron
  Protein: NHX1 (Q04121) - Endosomal/prevacuolar sodium/hydrogen exchanger - Saccharomyces cerevisiae (strain ATCC 204508 / S288c) (Baker's yeast) - 12 TMS - Endosome membrane / Multi-pass membrane protein
  PMIDs: 9507001, 9169867, 1493335, 9334180, 9694857, 10589731, 10998367, 11102523, 11036065, 14562106, 14610088, 15635088, 15665377, 15659172, 16671892, 17543551, 17588950, 18378800, 18799619, 18407956
  Pfam: PF00999

2.A.36.1.13  Na+ /H+ exchanger-1 (NHE1). Stoichiometry = 1:1. TMS VI of NHE1 is a discontinuous pore-lining helix with residues Asn(227), Ile(233), and Leu(243) lining the translocation pore (Tzeng et al., 2010). (orthologous to NHE1 of rat, TC# 2.A.36.1.1). Both Pro167 and Pro168 in TMS IV are required for normal NHE activity (Slepkov et al. 2004). NHE1 regulates internal pH in human monocytes and is important in heart disease and cancer (Tsai et al. 2015). Structural studies have been performed using NMR and EPR (Lee et al., 2011; Nygaard et al. 2011). Extracytoplasmic loops contribute to ion coordination and inhibitor sensitivity (Lee et al. 2012). The regulation of NHE1 has been reviewed (Wakabayashi et al. 2013). CD44 (LHR, MDU2, MDU3, MIC4; P16070; TC# 9.B.87.1.31) regulates breast cancer metastasis by regulating NHE1 expression (Chang et al. 2014). The role of NHE1 in kidney proximal tubule functions, including pH regulation, vectorial Na+ transport, cell volume control and cell survival has been reviewed (Parker et al. 2015). Helix M9 and the adjacent exofacial re-entrant loop 5 between M9 and M10 (EL5) are important elements involved in cation transport and inhibitor sensitivity (Jinadasa et al. 2015). A 12 TMS topology has been confirmed (Liu et al. 2015). Mutations cause Lichtenstein-Knorr syndrome, an autosomal recessive condition that associates sensorineural hearing loss with cerebellar ataxia (Guissart et al. 2015). Cleaved FAS ligand (transmembrane CD95L; 1 TMS; P48023) activates NHE1 through the Akt/ROCK1 signalling pathway to stimulate cell motility (Monet et al. 2016). NHE1 may contribute to internal pH and motility of mammalian sperm (Muzzachi et al. 2018). NHE1 appears to be the only significant regulator of intracellular pH in preimplantation mouse embryos (Siyanov and Baltz 2013). The intracellular loop, IL5, is critical for proton sensing and ion transport (Wong et al. 2018). NHE1 and CD44 (the hyaluronan receptor with 742 aas and 2 TMSs, one at the N-terminus and one at the C-terminus (P16070)) appear to play important roles in cardiac remodeling (Suleiman et al. 2018). A three-dimensional model of NHE1, accounting for inhibitor binding, has been proposed (Dutta and Fliegel 2019). It forms a complex with Kv11.1 (TC# 1.A.1.20.1) and β-integrin (TC# 9.B.87.1.25). Activation of Na+/H+ exchanger isoform 1 is regulated by the extracellular environment and protein cofactors, including calcineurin B homologous proteins 1 and 2 (Cottle et al. 2020). NHE1, a central regulator of transmembrane pH that supports carcinogenic progression, is inhibited by 5- and 6-substituted amilorides (Buckley et al. 2021). The roles of NHE1 in health and disease have been reviewed (Fliegel 2021). Citronellal suppresses the expression of NHE1 and TPRM2, alleviates oxidative stress-induced mitochondrial damage, and imposes a protective effect on endothelial dysfunction in type 2 diabetes mellitus rats (Yin et al. 2022). Osmotic stress increases the intracellular pH through SLC9A1 (Zhang et al. 2022). Oxaliplatin (OHP)-induced intracellular acidification of dorsal root ganglion (DRG) neurons largely depends on calcineurin (CaN)-mediated NHE1 inhibition, revealing new mechanisms that OHP can exert to alter neuronal excitability (Dionisi et al. 2023). Slc9a1 plays a vital role in chitosan oligosaccharide transport across the intestinal mucosa of mice (Wen et al. 2023). Lack of renal NHE1 exacerbates lithium-induced nephrogenic diabetes insipidus (Blanco et al. 2025). Cardiomyocyte-specific NHE1 overexpression confers protection against myocardial infarction during hyperglycemia (Jiang et al. 2025).
  Example: SLC9A1 of Homo sapiens [Animals]
  Substrates: sodium(1+), hydron, oligosaccharide
  Protein: SLC9A1 (P19634) - Sodium/hydrogen exchanger 1 - Homo sapiens (Human) - 12 TMS - Membrane / Multi-pass membrane protein
  Structures: 1Y4E, 2BEC, 2E30, 2KBV, 2L0E, 2MDF, 2YGG, 6BJF, 6NUC, 6NUF, 6NUU
  PMIDs: 2536298, 2154036, 1712287, 8283968, 10913675, 16710414, 15489334, 8068684, 9688597, 10713111, 11696366, 11350981, 12226101, 12809501, 14680478, 17525332, 18088087, 18669648, 19690332, 15677483, 16710297, 17050540
  Pfam: PF00999

2.A.36.1.14  Sodium/hydrogen exchanger 6 (Na+/H+ exchanger 6) (NHE-6) (Solute carrier family 9 member 6; SLC9A6). This Na+/H+ exchanger is encoded by an X-linked gene that is widely expressed and especially abundant in brain, heart and skeletal muscle where it is implicated in endosomal pH homeostasis and trafficking as well as maintenance of cell polarity. Several mutations in the coding region of NHE6 are linked with severe intellectual disability, autistic behavior, ataxia and other abnormalities (Ilie et al. 2014). A Christianson syndrome-linked mutation disrupts endosomal function and elicits neurodegeneration and cell death (Ilie et al. 2016; Hussain et al. 2023. Heterozygous female mice suffer from visuospatial memory and motor coordination deficits similar to but less severe than those observed in X-chromosome hemizygous mutant males (Sikora et al. 2016). A novel peptide (SLC9A6-126 aas), encoded by circ-SLC9A6 , promotes lipid dyshomeostasis through the regulation of H4K16ac-mediated CD36 transcription in Non-alcoholic fatty acid disease (NAFLD) (Wang et al. 2024). The SLC13A3 gene encodes a plasma membrane-localized Na+/dicarboxylate cotransporter 3 (NaDC3) primarily expressed in the kidney, astrocytes, and the choroid plexus. In addition to three Na+ ions, it brings four to six carbon dicarboxylates into the cytosol. Patients with acute reversible leukoencephalopathy and α-ketoglutarate accumulation (ARLIAK) carry pathogenic mutations in the SLC13A3 gene, and the X-linked neurodevelopmental condition Christianson Syndrome is caused by mutations in the SLC9A6 gene, which encodes the recycling endosomal alkali cation/proton exchanger NHE6, (sodium-hydrogen exchanger-6) (Hussain et al. 2023).
  Example: SLC9A6 of Homo sapiens [Animals]
  Substrates: sodium(1+), hydron
  Protein: SLC9A6 (Q92581) - Sodium/hydrogen exchanger 6 - Homo sapiens (Human) - 13 TMS - Endosome membrane / Multi-pass membrane protein
  PMIDs: 9507001, 14702039, 15772651, 15489334, 9039502, 11940519, 17370265, 18342287, 19159218, 19690332
  Pfam: PF00999

2.A.36.1.15  Sodium/hydrogen exchanger 3 (Na+/H+ exchanger 3) (NHE-3) of 834 aas and 12 TMSs (Solute carrier family 9 member 3) (Dominguez Rieg et al. 2016). A missense mutation in SLC26A3 is associated with human male subfertility and impaired activation of CFTR (Wedenoja et al. 2017). SLC9A3 affects vas deferens development (Wu et al. 2019). SLC9A3 deficiency-mediated micturition dysfunction is caused by electrolyte imbalance (Chen et al. 2023). Beta-adrenergic receptor kinase 1 (GRK2, ADRBK1, BARK, BARK1, acts in isoprenaline-induced activation of Na+/H+ exchanger 3, independently of β2-adrenergic receptor signaling (Dai et al. 2025).
  Example: SLC9A3 of Homo sapiens [SLC9A3 affects vas deferens development (Wu et al. 2019)., Animals]
  Substrates: sodium(1+), hydron
  Protein: SLC9A3 (P48764) - Sodium/hydrogen exchanger 3 - Homo sapiens (Human) - 12 TMS - Cell membrane / Multi-pass membrane protein
  PMIDs: 7631746, 15372022, 15489334, 19088451
  Pfam: PF00999

2.A.36.1.16  Sodium/hydrogen exchanger 5 (Na(+)/H(+) exchanger 5) (NHE-5) (Solute carrier family 9 member 5)AnimalsSLC9A5 of Homo sapiens
  Substrates: sodium(1+), hydron
  Protein: SLC9A5 (Q14940) - Sodium/hydrogen exchanger 5 - Homo sapiens (Human) - 12 TMS - Membrane / Multi-pass membrane protein
  PMIDs: 9933641, 15489334, 7759094, 15699339
  Pfam: PF00999

2.A.36.1.17  Sodium/hydrogen exchanger 2 (Na+/H+ exchanger 2) (NHE-2 or NHE2) (Solute carrier family 9 member 2). Mediates butyrate-dependent Na+ absorption (Rajendran et al. 2015).
  Example: SLC9A2 of Homo sapiens [Animals]
  Substrates: sodium(1+), hydron
  Protein: SLC9A2 (Q9UBY0) - Sodium/hydrogen exchanger 2 - Homo sapiens (Human) - 12 TMS - Membrane / Multi-pass membrane protein
  PMIDs: 10444453, 15815621, 15489334, 16959974
  Pfam: PF00999

2.A.36.1.18  Sodium/hydrogen exchanger 4 (Na(+)/H(+) exchanger 4) (NHE-4) (Solute carrier family 9 member 4). NHE4 had previously been suggested to play a critical role in renal ammonia metabolism through its role in thick ascending limb (TAL) ammonia transport. Lee et al. 2025 showed that its deletion does not alter renal ammonia handling and that neither the mouse nor human kidney expresses NHE4 in the TAL.
  Example: SLC9A4 of Homo sapiens [Animals]
  Substrates: sodium(1+), hydron
  Protein: SLC9A4 (Q6AI14) - Sodium/hydrogen exchanger 4 - Homo sapiens (Human) - 11 TMS - Apical cell membrane / Multi-pass membrane protein
  PMIDs: 17974005, 15815621, 17370265
  Pfam: PF00999

2.A.36.1.19  Sodium/hydrogen exchanger 9 (Na+/H+ exchanger 9) (NHE-9; NHE9) (Solute carrier family 9 member 9, SLC9A9) of 645 aas and 12 TMSs. It may act in electroneutral exchange of protons for Na+ across membranes and is involved in the effusion of Golgi luminal H+ in exchange for cytosolic cations. It is also involved in organellar ion homeostasis by contributing to the maintenance of the unique acidic pH values of the Golgi and post-Golgi compartments in the cell (Nakamura et al. 2005). The cryogenic electron microscopy structure of NHE9 from Equus caballus at 3.2 A resolution has been determined (Winklemann et al. 2020). It is an endosomal isoform highly expressed in the brain and associated with autism spectrum (ASD) and attention deficit hyperactivity (ADHD) disorders in humans. The NHE9 architecture and ion-binding site are similar to distantly related bacterial Na+/H+ antiporters with 13 transmembrane segments. The conserved architecture of the NHE ion-binding site, their elevator-like structural transitions, the functional implications of autism disease mutations and the role of phosphoinositide lipids to promote homodimerization that, together, have important physiological ramifications have been revealed (Winklemann et al. 2020).
  Example: SLC9A9 of Homo sapiens [Animals]
  Substrates: sodium(1+), hydron
  Protein: SLC9A9 (Q8IVB4) - Sodium/hydrogen exchanger 9 - Homo sapiens (Human) - 12 TMS - Late endosome membrane / Multi-pass membrane protein
  PMIDs: 14569117, 15522866, 17974005, 16641997, 15489334, 14702039, 12880961, 18621663, 19159218
  Pfam: PF00999

2.A.36.1.20  Endomembrane (Golgi) K+, Na+/H+ exchanger 5, NHX5, of 521 aas and 11 TMSs. Three acidic residues are critical for transport activity as well as seedling growth, regulation of protein transport into vesicles and ionic homeostasis (Qiu 2016). NHX6 is 80% identical to NHX5 (535 aas and 11 TMSs) and serves the same function. They are all located in Golgi, trans-Golgi network (TGN), endoplasmic reticulum (ER) and prevacuolar compartment (PVC). They are critical for salt tolerance stress and the homeostasis of pH and K+ (Wang 2019).
  Example: NHX5 of Arabidopsis thaliana (Q9SLJ7) [Plants]
  Substrates: sodium(1+), potassium(1+), hydron
  Protein: NHX5 (Q9SLJ7) - Sodium/hydrogen exchanger 5 - Arabidopsis thaliana (Mouse-ear cress) - 11 TMS - Endosome membrane / Multi-pass membrane protein

2.A.36.1.21  Sodium:proton antiporter of 468 aas and 13 TMSs, Sod2 or NHE1. Residues within TMS 11 play important roles in transport, suggesting that this TMS forms part of the ion translocation core (Dutta et al. 2017).
  Example: Eukaryota Fungi NHE1 of Schizosaccharomyces pombe (Fission yeast)

2.A.36.1.22  Na+/H+ exchanger, beta-like, NHE, of 917 aas and 11 putative TMSs. Involved in pH homeostasis (Li et al. 2019).
  Example: NHE of Penaeus vannamei (Pacific white shrimp)
  Substrates: sodium(1+), hydron
  Protein: XP_027226799.1 - Na(+)/H(+) exchanger beta-like - Penaeus vannamei - 11 TMS

2.A.36.1.23  Sodium/proton exchanger of 529 aas and 12 or 13 TMSs. The six NHXs in grape have been bioinformatically characterized (Ayadi et al. 2019). This protein is 81% identical to the exchanger with TC# 2.A.36.1.5.
  Example: NHX6 of Vitis vinifera (wine grape)
  Substrates: sodium(1+), hydron
  Protein: XP_002271865.1 - PREDICTED: sodium/hydrogen exchanger 6 - Vitis vinifera - 12 TMS

2.A.36.1.24  Sodium/hydrogen exchanger 2a NHE2a, of 818 aas and 13 TMSs. Expression of several NHE genes were regulated bylow, isotonic or high salinity treatments, indicating an involvements in salinity and osmotic regulation in teleosts (Liu et al. 2019).
  Example: NHE2a of Lateolabrax maculatus
  Substrates: sodium(1+), hydron
  Protein: AXV43378.1 - sodium/hydrogen exchanger 2a - Lateolabrax maculatus - 12 TMS

2.A.36.2.1  Putative Na+/H+ exchanger, Cpa1 (399aas; 13 TMSs)
  Example: Cpa1 of Methanothermobacter thermautotrophicus (O26854) [Archaea]
  Substrates: sodium(1+), hydron
  Protein: O26854 - Na+/H+-exchanging protein:Na+/H+ antiporter - Methanobacterium thermoautotrophicum - 13 TMS
  PMIDs: 9371463
  Pfam: PF00999

2.A.36.2.2  The electroneutral Na+/Li+:H+ antiporter, Nha2. Catalyzes Na+:Li+ antiport; contributes to salt homeostasis. It correlates with heritable hypertension (Xiang et al., 2007) and is critical for insulin secretion (Deisl et al. 2013). Like electrogenic Na+/H+ exchangers, it has two conserved aspartyl residues in the Na+ binding site but seems to be electroneutral (Uzdavinys et al. 2017). The structure, mechanism and lipid-mediated remodeling of the mammalian Na+/H+ exchanger NHA2, linked to the pathogenesis of diabetes mellitus, have been described (Matsuoka et al. 2022). NHA2 consists of 14 TMSs, rather than the 13 previously observed in mammalian NHEs and related bacterial antiporters. The additional N-terminal helix in NHA2 forms a unique homodimer interface with a large intracellular gap between the protomers, which closes in the presence of phosphoinositol lipids. Possibly the additional N-terminal helix has evolved as a lipid-mediated remodeling switch for the regulation of NHA2 activity (Matsuoka et al. 2022). There are allosteric links between the hydrophilic N-terminus and the transmembrane core of human Na+ /H+ antiporter NHA2 (Velázquez et al. 2022).
  Example: SLC9B2 of Homo sapiens [Animals]
  Substrates: lithium(1+), sodium(1+), hydron
  Protein: SLC9B2 (Q86UD5) - Sodium/hydrogen exchanger 9B2 - Homo sapiens (Human) - 14 TMS - Mitochondrion membrane / Multi-pass membrane protein
  OMIM: 611789
  PMIDs: 14702039, 15815621, 15489334, 18000046
  Pfam: PF00999

2.A.36.2.3  solute carrier family 9, subfamily B, SLC9B. (NHA1, cation proton antiporter 1). The SLC9 gene family encodes Na+/H+ exchangers (NHEs), a group of membrane transport proteins critically involved in the regulation of cytoplasmic and organellar pH, cell volume, as well as systemic acid-base and volume homeostasis (Anderegg et al. 2022). NHEs of the SLC9A subfamily (NHE 1-9) are well-known for their roles in human physiology and disease. Much less is known about the two members of the SLC9B subfamily, NHA1 and NHA2, which share higher similarity to prokaryotic NHEs than the SLC9A paralogs. NHA2 (also known as SLC9B2) is ubiquitously expressed and participates in renal blood pressure and electrolyte regulation, insulin secretion and systemic glucose homeostasis. NHA2 may contribute to the pathogenesis of polycystic kidney disease. NHA1 (also known as SLC9B1) is mainly expressed in testis and is important for sperm motility and thus male fertility. Anderegg et al. 2022 presented a summary of the structure, function and regulation of expression of the SLC9B subfamily members, focusing primarily on the better-studied SLC9B paralog, NHA2.
  Example: SLC9B1 of Homo sapiens [Animals]
  Substrates: hydron, cation
  Protein: SLC9B1 (Q4ZJI4) - Sodium/hydrogen exchanger 9B1 - Homo sapiens (Human) - 14 TMS - Membrane / Multi-pass membrane protein
  PMIDs: 16850186, 15815621, 15489334
  Pfam: PF00999

2.A.36.3.1  Putative antiporter of 549 aas (function unknown) (Verkhovskaya et al. 2001).
  Example: YjcE of E. coli [Bacteria]
  Protein: yjcE (P32703) - Uncharacterized Na(+)/H(+) exchanger YjcE - Escherichia coli (strain K12) - 13 TMS - Cell inner membrane / Multi-pass membrane protein
  PMIDs: 8265357, 9278503, 16738553
  Pfam: PF00999

2.A.36.3.2  Na+, K+, Li+, Rb+:H+ antiporter, YvgPBacteriaYvgP of Bacillus subtilis (CAB15347)
  Substrates: lithium(1+), sodium(1+), potassium(1+), rubidium(1+), hydron
  Protein: nhaK (O32212) - Sodium, potassium, lithium and rubidium/H(+) antiporter - Bacillus subtilis (strain 168) - 12 TMS - Cell membrane / Multi-pass membrane protein
  PMIDs: 9384377, 16021482
  Pfam: PF00999

2.A.36.3.3  Uncharacterized Na(+)/H(+) exchanger Rv2287/MT2345BacteriaRv2287 of Mycobacterium tuberculosis
  Substrates: sodium(1+), hydron
  Protein: MT2345 (P65526) - Uncharacterized Na(+)/H(+) exchanger MT2345 - Mycobacterium tuberculosis (strain CDC 1551 / Oshkosh) - 13 TMS - Cell membrane / Multi-pass membrane protein
  PMIDs: 9634230, 12218036
  Pfam: PF00999

2.A.36.4.1  [Na+ or K+]:H+ antiporter Nha1 of 985 aas and 13 or 14 predicted TMSs, all at the N-terminus of the protein in a possible 6 +1 + 6 TMS arrangement. The ceontral TMS is much lower in hydrophobicity than the other TMSs. All TMSs are in residues 1 - 430 while the rest of the protein is strongly hydrophilic.
  Example: Nha1 (YLR138w) of Saccharomyces cerevisiae [Yeast]
  Substrates: sodium(1+), potassium(1+), hydron
  Protein: NHA1 (Q99271) - Na(+)/H(+) antiporter - Saccharomyces cerevisiae (strain ATCC 204508 / S288c) (Baker's yeast) - 13 TMS - Membrane / Multi-pass membrane protein
  Structures: 6QK8
  PMIDs: 8654575, 9169871, 14562106, 15665377, 16847258, 17330950, 17287358, 17563356, 18407956
  Pfam: PF00999, PF08619